CCL3 (Homo sapiens): relations recorded in Comparative Toxicogenomics Database
Gene-to-gene relations here were derived automatically, often by joining two papers through a shared chemical. They need not mean that one gene acts on the other.

CCL3 has its expression controlled by AHR [PMID 25831079]; C5; ESR2 [PMID 20404318]; IFNG [PMID 30768972]; TGFB1 [PMID 21693323].
CCL3 has its state changed by ACE [PMID 14738173, 21913898]; ADRB2 [PMID 17369603, 21913898]; ANXA1 [PMID 21777521, 21913898]; ATP7B [PMID 19888908, 23355332]; BCHE [PMID 30080993, 36416909]; CAT [PMID 10899936, 21913898]; CPOX [PMID 11248690, 23355332]; CTSLP8 [PMID 34510316, 36416909]; CYP1A2 [PMID 12814970, 36416909]; CYP1B1 [PMID 15479032, 36416909]; CYP27A1 [PMID 8443234, 8496670, 9215552, 9660774, 11408283, 11714861 and 9 more]; CYP2A6 [PMID 10616189, 36416909]; CYP2B6 [PMID 19211157, 23249762]; DEK [PMID 28558019, 36416909]; DUSP1 [PMID 21911040, 21913898]; EGF [PMID 17805209, 21913898]; FGF20 [PMID 12360478, 21913898]; G3BP1 [PMID 35945655, 36416909]; GCLC [PMID 18556457, 36416909]; GSTM2 [PMID 10905636, 21913898]; GSTM3 [PMID 10905636, 21913898]; GSTT1 [PMID 15935803, 36416909]; HIF1A [PMID 20042640, 21913898]; HMOX1 [PMID 16959961, 18178725, 19428335, 21913898, 22155307, 23355332]; HPGD [PMID 19584167, 21913898].
CCL3 has its state changed by IFNG; IL10 [PMID 7582491, 12548226, 21913898]; IL1A [PMID 8218930, 15167967, 21513769, 21913898]; IL1B [PMID 1515551, 7582491, 9266823, 11229466, 11854442, 12512699 and 25 more]; NOS2 [PMID 21147091, 21913898]; NR1I3 [PMID 32428594, 36416909]; PDGFA [PMID 19201774, 21913898]; PKM [PMID 22574221, 36416909]; PLD1 [PMID 17640750, 21913898]; PLD2 [PMID 17640750, 21913898]; PTGES [PMID 17369862, 19428335, 20042640, 21913898]; PTGES2 [PMID 21913898]; PTGS1 [PMID 10231640, 10718109, 14508638, 16894348, 17084486, 19751497 and 1 more]; PTGS2 [PMID 7575673, 8621535, 8662662, 9266823, 9705326, 10231640 and 54 more]; SIRT1 [PMID 20844277, 21913898, 23257246]; SLC16A1 [PMID 17976262, 19239227, 36416909]; SLC22A6 [PMID 12388633, 21244849, 21913898, 36416909]; SLC22A9 [PMID 12388633, 21913898]; SLC29A1 [PMID 20185188, 36416909]; SLC39A8 [PMID 18556457, 36416909]; SLC46A1 [PMID 17156779, 23355332]; SLCO1B1 [PMID 19211157, 20176623]; SLCO1B3 [PMID 19211157, 20176623]; SLCO2B1 [PMID 19211157, 20176623]; SOD2 [PMID 14514642, 21913898].
CCL3 has its state changed by SP1 [PMID 18556457, 36416909]; STAR [PMID 12368294, 15863358, 24370436]; TNF [PMID 1515551, 1993070, 9576062, 12743569, 15489888, 16492401 and 9 more]; VEGFA [PMID 21681689, 21913898]; YWHAZ [PMID 35945655, 36416909].
CCL3 is affected by (R)-adrenaline [PMID 12538206]; 1,4-benzoquinone [PMID 17572062]; 1-chloro-2,4-dinitrobenzene [PMID 15585374, 19647056, 20146380]; 15-acetyldeoxynivalenol [PMID 23792671]; 17beta-estradiol [PMID 20404318]; 2,2',4,4'-Tetrabromodiphenyl ether [PMID 19211157]; 27-Hydroxycholesterol [PMID 24370436]; 3,3',4,4',5-pentachlorobiphenyl [PMID 24378064, 30768972]; 4-(ethoxymethylene)-2-phenyloxazol-5-one [PMID 15585374, 19647056]; 4-hydroxynon-2-enal [PMID 12419474]; 7-ketocholesterol [PMID 24895526]; 7alpha-hydroxycholesterol [PMID 24370436]; AICA ribonucleotide [PMID 21745629]; Ancriviroc [PMID 15644495]; Arsenic Trioxide [PMID 19128835]; Benzethonium [PMID 20116850]; CGP 52608 [PMID 28238834]; D-penicillamine [PMID 22843330]; Dasatinib [PMID 17962511]; HEME [PMID 23355332]; Honokiol [PMID 21147091]; Lactic Acid [PMID 36416909]; Methylbenzethonium chloride [PMID 20116850]; N,N,N',N'-tetrakis(2-pyridylmethyl)ethylenediamine [PMID 19013360]; NSC 23766 [PMID 36009428].
CCL3 is affected by Nonylphenol [PMID 36416909]; Resveratrol [PMID 16212921, 19284563, 19346296, 23224687, 23557933, 24895526]; Rosiglitazone [PMID 17148569, 17394460, 21515302]; S-(1,2-dichlorovinyl)-L-cysteine [PMID 35811015]; SB 203580 [PMID 19100307]; Tigecycline [PMID 19874226]; acyclovir [PMID 36416909]; albendazole [PMID 16861626]; albuterol [PMID 12818968]; alclometasone dipropionate [PMID 20116850]; aldehyde [PMID 25014914]; alexidine [PMID 20116850]; all-trans-retinoic acid [PMID 17218384, 19828696, 33167477]; aluminium hydroxide [PMID 18390722]; amprenavir [PMID 17668557]; antimycin A [PMID 20116850]; aripiprazole [PMID 31476115]; asbestos [PMID 25162674, 25940505]; atazanavir sulfate [PMID 17668557]; azathioprine [PMID 36416909]; bathocuproine disulfonic acid [PMID 15477007]; beclomethasone [PMID 20116850]; benzene [PMID 36416909]; benzene-1,2,4-triol [PMID 17572062]; benzo[a]pyrene [PMID 27901495, 30453624].
CCL3 is affected by benzoic acid [PMID 36416909]; beryllium sulfate [PMID 16314022]; beta-naphthoflavone [PMID 32858204]; betamethasone [PMID 20116850]; bezafibrate [PMID 21745629]; bis(2-chloroethyl) sulfide [PMID 17720292, 29935281]; bisphenol A [PMID 24349194]; bortezomib [PMID 18089816]; bucladesine [PMID 12538206]; budesonide [PMID 20116850]; butanal [PMID 26079696]; cadmium dichloride [PMID 36416909]; caffeine [PMID 28089782]; capsaicin [PMID 21745629]; catechol [PMID 17572062]; celastrol [PMID 25477506]; chlorobenzene [PMID 36416909]; cinnamaldehyde [PMID 23624239]; cocaine [PMID 10065903]; cortisol [PMID 20116850]; cyclophosphamide [PMID 36416909]; cyclosporin A [PMID 36416909]; deoxynivalenol [PMID 22846391, 22968694]; dequalinium [PMID 20116850]; dexamethasone [PMID 27568862, 36416909].
CCL3 is affected by dichloroacetic acid [PMID 36416909]; dichromium trioxide [PMID 24885771]; dihydroxyacetone [PMID 32506039]; dioxygen [PMID 25831079, 27103661]; diuron [PMID 35967413]; dobutamine [PMID 12818968]; emetine [PMID 20116850]; etoposide [PMID 10540334]; eugenol [PMID 15585374, 23624239]; ferric oxide [PMID 24885771, 35872045, 36416909]; fludrocortisone [PMID 20116850]; formaldehyde [PMID 36416909]; gemcitabine [PMID 20531411]; genistein [PMID 36416909]; hexadecanoic acid [PMID 21745629]; hydroquinone [PMID 17572062]; ibuprofen [PMID 15263833]; indinavir [PMID 17668557]; indometacin [PMID 21913898]; ionomycin [PMID 15477007, 17572062, 17685462, 25613284]; isoprenaline [PMID 12538206, 24286936]; ivermectin [PMID 16861626]; lead diacetate [PMID 22839698]; lead(0) [PMID 31636367]; lead(II) chloride [PMID 36416909].
CCL3 is affected by lipopolysaccharide [PMID 9863660, 10027076, 10223745, 10975854, 11818323, 12818968 and 33 more]; lopinavir [PMID 17668557]; malathion [PMID 37047231]; maraviroc [PMID 15644495]; meclocycline [PMID 20116850]; mercury dichloride [PMID 36416909]; methionine sulfoximine [PMID 20116850]; methotrexate [PMID 17400583, 19100307]; methyl salicylate [PMID 36416909]; mevalonic acid [PMID 16321392]; mifepristone [PMID 17584828]; minocycline [PMID 20116850]; nelfinavir [PMID 17668557]; nickel atom [PMID 23624239]; nickel sulfate [PMID 15585374, 16780908, 18202158, 19732821]; o-anisidine [PMID 28089782]; octadecanoic acid [PMID 21745629, 32347412]; oxytetracycline [PMID 20116850]; ozone [PMID 10027076, 10027081, 10715624, 11777981, 18926814, 26342085 and 1 more]; palmatine [PMID 20116850]; pentachlorophenol [PMID 18486366]; pentanal [PMID 26079696]; perfluorooctane-1-sulfonic acid [PMID 27153767]; pesticide [PMID 27406225]; phorbol 13-acetate 12-myristate [PMID 15477007, 17572062, 17685462, 25613284, 36416909].
CCL3 is affected by pioglitazone [PMID 30031879]; prednisolone [PMID 20116850, 36416909]; propanal [PMID 26079696]; propidium [PMID 20116850]; propranolol [PMID 12538206]; prostaglandin E2 [PMID 16303787, 21913898]; pyrrolidine dithiocarbamate [PMID 15477007]; raloxifene hydrochloride [PMID 16497877]; ribavirin [PMID 36416909]; ritonavir [PMID 17668557, 26626330]; roflumilast [PMID 21913898]; simvastatin [PMID 16321392]; sodium dichromate [PMID 17685462]; sodium dodecyl sulfate [PMID 36416909]; styrene [PMID 36416909]; tacrolimus hydrate [PMID 36416909]; thiostrepton [PMID 22321511]; titanium dioxide [PMID 20005940]; tofacitinib [PMID 36416909]; troglitazone [PMID 19631733, 21515302]; xylene [PMID 36416909].
CCL3 is in a complex with CCR5; ESR1; RELA; RORA; RUNX1.